MNXR178406: RXN0-286.c

Reaction: alpha-L-rhamnose (MNXM3536) + PC00086 (MNXM588812) = CPLX-124 (MNXM507110)
Not balanced or not checked.
Compounds:
- alpha-L-rhamnose (MNXM3536; chebi:27907), C6H12O5, charge 0, SMILES C[C@@H]1O[C@@H](O)[C@H](O)[C@H](O)[C@H]1O
- PC00086 (MNXM588812; seedM:cpd29446)
- CPLX-124 (MNXM507110; seedM:cpd29102)

The same reaction in each source database:
- ModelSEED rxn28633 (RXN0-286.c): alpha-L-Rhamnose + PC00086 = CPLX-124
